Eny2: innate immunity interactions
Curated in InnateDB. Organism: Mus musculus.

Eed physically associates with Eny2 (physical association). coimmunoprecipitation, stem cell, embryo, PMID 24457600